A lipid-related gene of Homo sapiens (LIPID MAPS Proteome Database).

Summary: The protein encoded by this gene belongs to the phosphoinositide 3-kinase (PI3K) family. PI3-kinases play roles in signaling pathways involved in cell proliferation, oncogenic transformation, cell survival, cell migration, and intracellular protein trafficking. This protein contains a lipid kinase catalytic domain as well as a C-terminal C2 domain, a characteristic of class II PI3-kinases. C2 domains act as calcium-dependent phospholipid binding motifs that mediate translocation of proteins to membranes, and may also mediate protein-protein interactions. This gene may play a role in several diseases, including type II diabetes. Alternative splicing results in multiple transcript variants. [provided by RefSeq, Jan 2014]
Similarity: Contains PI3K/PI4K domain.
Similarity: Contains PIK helical domain.
Reactome pathways: Synthesis of PIPs at the Golgi membrane; Synthesis of PIPs at the plasma membrane
GO function: ATP binding (IEA); kinase activity (IEA); phosphatidylinositol binding (IEA); phosphotransferase activity, alcohol group as acceptor (IEA)
GO process: phosphatidylinositol-mediated signaling (IEA); phosphatidylinositol phosphorylation (IEA)
Domains: Armadillo-type fold; C2 domain; Phosphatidylinositol 3-/4-kinase, catalytic domain; Phosphatidylinositol 3-kinase Ras-binding (PI3K RBD) domain; Phosphatidylinositol 3-kinase, C2 domain; Phosphatidylinositol 3/4-kinase, conserved site; Phosphatidylinositol Kinase; Phosphoinositide 3-kinase, accessory (PIK) domain; Phox homologous domain; Protein kinase-like domain; Ubiquitin-related domain

This is PIK3C2G, phosphatidylinositol-4-phosphate 3-kinase, catalytic subunit type 2 gamma (Homo sapiens).